Curated chemical-gene interactions, Comparative Toxicogenomics Database
Organism: Homo sapiens

Interactions in context:
- the compound binds to and results in decreased activity of DRD2 protein (PMID 20404009)
- the compound binds to and results in increased activity of HTR1A protein (PMID 20404009)
- the compound binds to and results in decreased activity of HTR7 protein (PMID 20404009)

Effects on cell and tissue processes:
- [Anticonvulsants affects xenobiotic metabolic process] which affects the metabolism of and affects the abundance of the compound (PMID 25745819)

Compound: Lurasidone Hydrochloride (MeSH D000069056)
